Nucleotide Metabolism in Lactococcus lactis
Subsystem of OptFlux repository model iNF518, a genome-scale metabolic model of Lactococcus lactis. It holds 2 reactions and 3 genes.

1. dUTP diphosphatase (DUTPDP), EC 3.6.1.-, 3.6.1.23, 3.6.1.9
   dUTP + H2O → dUMP + H + Diphosphate  (cytoplasm)
   Genes: llmg_0816 or llmg_0191

2. phosphopentomutase deoxyribose (PPM2), EC 5.4.2.7
   2 Deoxy D ribose 1 phosphate ⇌ 2 Deoxy D ribose 5 phosphate  (cytoplasm)
   Genes: llmg_1601